# Cuscohygrine
KEGG compound C06521
Also called: Cuskhygrine

Properties
Formula: C13H24N2O
Exact mass: 224.1889
Mol weight: 224.34

Reactions
4-(1-Methyl-2-pyrrolidinyl)-3-oxobutanoate + 1-Methylpyrrolinium <=> Cuscohygrine + CO2 + H+ (R08427)

Pathways
Tropane, piperidine and pyridine alkaloid biosynthesis (map00960)
Biosynthesis of alkaloids derived from ornithine, lysine and nicotinic acid (map01064)
Biosynthesis of secondary metabolites (map01110)

Classification
Phytochemical compounds > Alkaloids > Alkaloids derived from ornithine > Pyrrolidine alkaloids
Secondary metabolites in pathway maps [br08011.html] > Biosynthetic pathways and modules of secondary metabolites

Cross-references
CAS: 454-14-8
PubChem: 8752
ChEBI: 27920
KNApSAcK: C00002034
NIKKAJI: J5.756H
